MNXR130546: short-chain acyl-CoA dehydrogenase

Reaction: hexanoyl-CoA + 2,6-dichloroindophenol = (2E)-hexenoyl-CoA + Reduced 2,6-Dichlorophenolindophenol
Mass and charge balanced.
EC numbers: 1.3.8.1 (short-chain acyl-CoA dehydrogenase)

The same reaction in each source database:
- SABIO-RK 11494: Hexanoyl-CoA + 2,6-Dichloroindophenol = trans-Hex-2-enoyl-CoA + Reduced 2,6-dichlorophenolindophenol
